S-adenosyl-L-methionine biosynthesis in Staphylococcus aureus (strain USA300 / TCH1516)

Class: Amino-acid biosynthesis

Sub-pathway: S-adenosyl-L-methionine from L-methionine
Step 1 of 1: S-adenosylmethionine synthase, gene metK (USA300HOU_1777), UniProt A8Z4L2, EC 2.5.1.6
  L-methionine + ATP + H2O = S-adenosyl-L-methionine + phosphate + diphosphate [RHEA:21080]
  Cofactors: Mg(2+), K(+)
  Location: Cytoplasm
  Function: Catalyzes the formation of S-adenosylmethionine (AdoMet) from methionine and ATP. The overall synthetic reaction is composed of two sequential steps, AdoMet formation and the subsequent tripolyphosphate hydrolysis which occurs prior to release of AdoMet from the enzyme.
  Evidence for the pathway: by sequence model
